# TNFSF11 (TNF superfamily member 11)

Organism: Homo sapiens
Source: OmniPath curated transcription factor targets

Targets, with the resources that list them (2):
- CREB3 (cAMP responsive element binding protein 3): KEGG
- TMEM37 (transmembrane protein 37): KEGG
